Organism: Homo sapiens
Type: enzyme
EC: 2.7.10.2
Location: Cytoplasm (Probable)
General function: Involved in protein kinase activity
Specific function: ATP + a [protein]-L-tyrosine = ADP + a [protein]-L-tyrosine phosphate
Domains: SH2 (PF00017), SH3_1 (PF00018), Pkinase_Tyr (PF07714)

## Associated metabolites
Adenosine triphosphate; ADP

## Gene Ontology
Component: cytoplasm; intracellular part; cell part
Function: binding; protein kinase activity; protein tyrosine kinase activity; non-membrane spanning protein tyrosine kinase activity; adenyl ribonucleotide binding; nucleoside binding; purine nucleoside binding; kinase activity; transferase activity, transferring phosphorus-containing groups; transferase activity; adenyl nucleotide binding; atp binding; protein binding; catalytic activity
Process: signal transmission; intracellular protein kinase cascade; signal transmission via phosphorylation event; metabolic process; protein amino acid phosphorylation; cellular metabolic process; signaling process; phosphorylation; phosphate metabolic process; phosphorus metabolic process

## References
PMID 17344846, PMID 7951233, PMID 8632917

Protein: Tyrosine-protein kinase TXK (gene TXK, UniProt P42681, HMDBP01145, locus 4p12); also called Protein-tyrosine kinase 4